A KEGG ortholog group

Functional classification:
- KEGG Orthology (KO) > Brite Hierarchies > Protein families: metabolism > Peptidases and inhibitors
- Enzymes > 3. Hydrolases > 3.4  Acting on peptide bonds (peptidases) > 3.4.21  Serine endopeptidases > 3.4.21.49  this ortholog
- Peptidases and inhibitors > Serine peptidases > Family S1: chymotrypsin family

This ortholog is hypodermin C.
KEGG ortholog K20752
EC: 3.4.21.49

References:
- Moire N et al. Sequencing and gene expression of hypodermins A, B, C in larval stages of Hypoderma lineatum. Mol Biochem Parasitol 66:233-40 (1994) PMID:7808473
- Lecroisey A and Keil B. Specificity of the collagenase from the insect Hypoderma lineatum. Eur J Biochem 152:123-30 (1985) PMID:2995028
